Organism: Homo sapiens
Source: DEPOD

Protein substrates and sites (10):
- ARHGDIA (Rho GDP dissociation inhibitor alpha): Ser-176 MLARGsYSIKS (in vitro and in vivo); PMID 29307615
- BAD (BCL2 associated agonist of cell death): Thr-117 SYPAGtEEDEG (in vitro); PMID 22820751
- CDK2 (cyclin dependent kinase 2): Thr-160 PVRTYtHEVVT (in vitro); PMID 10934208
- CDK6 (cyclin dependent kinase 6): Thr-177 FQMALtSVVVT (in vitro); PMID 10934208
- CDK9 (cyclin dependent kinase 9): Thr-186 QPNRYtNRVVT (in vitro); PMID 18829461
- CETN1 (centrin 1): Thr-138 LGENLtDEELQ (in vitro); PMID 22820751
- CETN2 (centrin 2): (in vitro); PMID 22820751
- IKBKB (inhibitor of nuclear factor kappa B kinase subunit beta): Ser-177, Ser-181 ELDQGsLCTSF, GSLCTsFVGTL (in vitro and in vivo); PMID 14585847, 18930133
- MAP3K7 (mitogen-activated protein kinase kinase kinase 7): Ser-192 TNNKGsAAWMA (in vitro); PMID 11104763
- MSN (moesin): Thr-558 RDKYKtLRQIR (in vitro); PMID 10480873

Phosphatase: PPM1B (protein phosphatase, Mg2+/Mn2+ dependent 1B)
